Ox-Glutaredoxins (cpd27732) in ModelSEED biochemistry

formula C10H14N5O4R4S2, charge 1; SMILES *NC(=O)C1CSSCC([NH2+]*)C(=O)NC(*)C(=O)NC(*)C(=O)N1

Synonyms: an oxidized glutaredoxin

MetaCyc Ox-Glutaredoxins

Formed in:
- H+ + Arsenate + Red-Glutaredoxins <=> H2O + Arsenite + Ox-Glutaredoxins (rxn25858, EC 1.20.4.1)
- Protein-Disulfides + Red-Glutaredoxins <=> Ox-Glutaredoxins + Protein-Dithiols (rxn41905)
- L-Selenocysteine + Red-Glutaredoxins <=> Sulfite + L-Cysteine + Ox-Glutaredoxins (rxn46956)
- Red-Glutaredoxins + a [2-Cys peroxiredoxin] with a disulfide bond <=> Ox-Glutaredoxins + a [2-Cys peroxiredoxin] with reduced L-cysteine residues (rxn57370)
- Protein-Ox-Disulfides + Red-Glutaredoxins <=> Ox-Glutaredoxins + Protein-Red-Disulfides (rxn57490)
- Alkyl-Hydro-Peroxides + Red-Glutaredoxins <=> H2O + Alcohols + Ox-Glutaredoxins (rxn58883)
Consumed in:
- 2 H+ + 2 e- + Ox-Glutaredoxins <=> Red-Glutaredoxins (rxn19838)
- 2 GSH + Ox-Glutaredoxins <=> Oxidized glutathione + Red-Glutaredoxins (rxn20612, EC 1.8.4.2)
- 2 GSH + Ox-Glutaredoxins <=> Red-Glutaredoxins (rxn45034)